A KEGG organism pathway
Organism: Homo sapiens (human) (Eukaryotes > Animals > Mammals > Primates)

## Interactions and regulation
  Key: -> activation, -| inhibition, => induced expression, =| repressed expression, --- binding, -+- dissociation, ..> indirect effect, -/- lost interaction, ... state change.
  TNFRSF1A -> FADD
  FADD -> CASP8
  CASP8 -> CASP7
  BCL2L11 group (BCL2L11, BBC3, PMAIP1, BID) -| BCL2/BCL2L1
  BCL2/BCL2L1 -| BAX; BAK1
  DIABLO -| BIRC2 group (BIRC2, BIRC3, XIAP, BIRC5)
  BIRC2 group -| CASP9; CASP7; CASP3
  CASP9 -> CASP7; CASP3
  HTRA2 -| BIRC2 group
  SEPTIN4 -| BIRC2 group
  CYCS -> APAF1
  APAF1 -> CASP9
  MAPK8/MAPK9/MAPK10 -> APAF1 (indirect effect)
  BIRC7 -| CASP7
  NGFR -> FADD
  BCL2L1 -| BAK1

## Genes
  BCL2L11 (10018): BCL2 like 11 [K16341]
  BBC3 (27113): BCL2 binding component 3 [K10132]
  HTRA2 (27429): HtrA serine peptidase 2 [K08669; EC 3.4.21.108]
  APAF1 (317): apoptotic peptidase activating factor 1 [K02084]
  BIRC2 (329): baculoviral IAP repeat containing 2 [K16060]
  BIRC3 (330): baculoviral IAP repeat containing 3 [K16060]
  XIAP (331): X-linked inhibitor of apoptosis [K04725; EC 2.3.2.27]
  BIRC5 (332): baculoviral IAP repeat containing 5 [K08731]
  BECN2 (441925): beclin 2 [K08334]
  NGFR (4804): nerve growth factor receptor [K02583]
  PMAIP1 (5366): phorbol-12-myristate-13-acetate-induced protein 1 [K10131]
  SEPTIN4 (5414): septin 4 [K16943]
  CYCS (54205): cytochrome c, somatic [K08738]
  MAPK8 (5599): mitogen-activated protein kinase 8 [K04440; EC 2.7.11.24]
  MAPK9 (5601): mitogen-activated protein kinase 9 [K04440; EC 2.7.11.24]
  MAPK10 (5602): mitogen-activated protein kinase 10 [K04440; EC 2.7.11.24]
  DIABLO (56616): diablo IAP-binding mitochondrial protein [K10522]
  BIRC6 (57448): baculoviral IAP repeat containing 6 [K10586; EC 2.3.2.23]
  BAK1 (578): BCL2 antagonist/killer 1 [K14021]
  BAX (581): BCL2 associated X, apoptosis regulator [K02159]
  BCL2 (596): BCL2 apoptosis regulator [K02161]
  BCL2L1 (598): BCL2 like 1 [K04570]
  BID (637): BH3 interacting domain death agonist [K04726]
  BOK (666): BCL2 family apoptosis regulator BOK [K02561]
  TNFRSF1A (7132): TNF receptor superfamily member 1A [K03158]
  BIRC7 (79444): baculoviral IAP repeat containing 7 [K16061]
  CASP3 (836): caspase 3 [K02187; EC 3.4.22.56]
  CASP7 (840): caspase 7 [K04397; EC 3.4.22.60]
  CASP8 (841): caspase 8 [K04398; EC 3.4.22.61]
  CASP9 (842): caspase 9 [K04399; EC 3.4.22.62]
  BECN1 (8678): beclin 1 [K08334]
  FADD (8772): Fas associated via death domain [K02373]

This pathway is Apoptosis - multiple species - Homo sapiens (human).
KEGG pathway hsa04215
Class: Cellular Processes > Cell growth and death

Apoptosis is an evolutionarily conserved process used by multicellular organisms to developmentally regulate cell number or to eliminate cells that are potentially detrimental to the organism. The major players are caspases, caspase inhibitors, members of the Bcl-2 family of pro- and anti-apoptotic proteins and adaptors of the Ced-4/APAF-1 type. Mammals, by comparison with Caenorhabditis and Drosophila, exhibit highly complex extrinsic and intrinsic pathways for apoptosis induction. However, recent analyses of whole genome sequences from cnidarians (e.g. Hydra) suggest that the caspase and Bcl-2 families were already highly complex in cnidarians and that Caenorhabditis and Drosophila lost many of the genes involved in apoptosis.

## Related pathways
  Apoptosis

## References
  Fuchs Y and Steller H. Live to die another way: modes of programmed cell death and the signals emanating from dying cells. Nat Rev Mol Cell Biol 16:329-44 (2015) doi:10.1038/nrm3999
  Kumar S and Cakouros D. Transcriptional control of the core cell-death machinery. Trends Biochem Sci 29:193-9 (2004) doi:10.1016/j.tibs.2004.02.001
  Bergmann A and Steller H. Apoptosis, stem cells, and tissue regeneration. Sci Signal 3:re8 (2010) doi:10.1126/scisignal.3145re8
  Zmasek CM and Godzik A. Evolution of the animal apoptosis network. Cold Spring Harb Perspect Biol 5:a008649 (2013) doi:10.1101/cshperspect.a008649
  Twomey C and McCarthy JV. Pathways of apoptosis and importance in development. J Cell Mol Med 9:345-59 (2005) doi:10.1111/j.1582-4934.2005.tb00360.x
  Nicholson DW. Caspase structure, proteolytic substrates, and function during apoptotic cell death. Cell Death Differ 6:1028-42 (1999) doi:10.1038/sj.cdd.4400598
  Wang C and Youle RJ. The role of mitochondria in apoptosis*. Annu Rev Genet 43:95-118 (2009) doi:10.1146/annurev-genet-102108-134850
  Choi D and Woo M. Executioners of apoptosis in pancreatic {beta}-cells: not just for cell death. Am J Physiol Endocrinol Metab 298:E735-41 (2010) doi:10.1152/ajpendo.00696.2009
  Joza N et al. Genetic analysis of the mammalian cell death machinery. Trends Genet 18:142-9 (2002) doi:10.1016/S0168-9525(01)02618-X
  Yan N et al. Molecular mechanisms of DrICE inhibition by DIAP1 and removal of inhibition by Reaper, Hid and Grim. Nat Struct Mol Biol 11:420-8 (2004) doi:10.1038/nsmb764
  Reiter S et al. Hydra, a versatile model to study the homeostatic and developmental functions of cell death. Int J Dev Biol 56:593-604 (2012) doi:10.1387/ijdb.123499sr
  Lasi M et al. The molecular cell death machinery in the simple cnidarian Hydra includes an expanded caspase family and pro- and anti-apoptotic Bcl-2 proteins. Cell Res 20:812-25 (2010) doi:10.1038/cr.2010.66
  Lasi M et al. Apoptosis in pre-Bilaterians: Hydra as a model. Apoptosis 15:269-78 (2010) doi:10.1007/s10495-009-0442-7
  Romero A et al. The complexity of apoptotic cell death in mollusks: An update. Fish Shellfish Immunol 46:79-87 (2015) doi:10.1016/j.fsi.2015.03.038
  Potts MB and Cameron S. Cell lineage and cell death: Caenorhabditis elegans and cancer research. Nat Rev Cancer 11:50-8 (2011) doi:10.1038/nrc2984
  Lee EF et al. Apoptosis in schistosomes: toward novel targets for the treatment of schistosomiasis. Trends Parasitol 30:75-84 (2014) doi:10.1016/j.pt.2013.12.005
